MNXR198366: ent-atiserene synthase

Reaction: diphosphate (MNXM11) + ent-atiserene (MNXM1372166) = ent-copalyl diphosphate (MNXM720)
Mass and charge balanced.
Compounds:
- diphosphate (MNXM11; chebi:33019), HO7P2, charge -3, SMILES [H]OP(=O)([O-])OP(=O)([O-])[O-]
- ent-atiserene (MNXM1372166; metacycM:CPD-20256), C20H32, charge 0, SMILES C=C1CC23CC[C@@H]1C[C@H]2[C@]1(C)CCCC(C)(C)[C@H]1CC3
- ent-copalyl diphosphate (MNXM720; chebi:58553), C20H33O7P2, charge -3, SMILES C=C1CC[C@@H]2C(C)(C)CCC[C@@]2(C)[C@@H]1CC/C(C)=C/COP(=O)([O-])OP(=O)([O-])[O-]
EC numbers: 4.2.3.185 (ent-atiserene synthase)

The same reaction in each source database:
- MetaCyc RXN-18890: (-)-ent-copalyl diphosphate => ent-atiserene + diphosphate
